Selenocysteinyl-tRNA(Sec) biosynthesis in Lactobacillus delbrueckii subsp. bulgaricus (strain ATCC BAA-365 / Lb-18)

Class: Aminoacyl-tRNA biosynthesis

Sub-pathway: L-seryl-tRNA(Sec) from L-serine and tRNA(Sec)
Step 1 of 1: Serine--tRNA ligase, gene serS (LBUL_1748), UniProt Q048F6, EC 6.1.1.11
  tRNA(Ser) + L-serine + ATP = L-seryl-tRNA(Ser) + AMP + diphosphate + H(+) [RHEA:12292]
  tRNA(Sec) + L-serine + ATP = L-seryl-tRNA(Sec) + AMP + diphosphate + H(+) [RHEA:42580]
  Location: Cytoplasm
  Evidence for the pathway: by sequence model
